Pathway figure: Schematic illustration of the possible neuroprotective mechanisms of omega-3 PUFA supplementation after TBI
Paper: Omega-3 polyunsaturated fatty acid attenuates the inflammatory response by modulating microglia polarization through SIRT1-mediated deacetylation of the HMGB1/NF-κB pathway following experimental traumatic brain injury. Xiangrong Chen, et al. J Neuroinflammation. 2018;15:116. PMC5909267, F8
Possible Homo sapiens genes, matched automatically to the figure's text: NFKB1, SIRT1, TNF

Caption: Schematic illustration of the possible neuroprotective mechanisms of ω-3 PUFA supplementation after TBI. As illustrated, TBI-induced microglial activation initiates a neuronal-glial neuroinflammatory response by producing a wide array of pro-inflammatory factors or mediators such as TNF, ILs, and IFN. Under inflammatory conditions, activation of the HMGB1/NF-κB pathway is closely related to its acetylation levels, which is regulated by SIRT1. Supplementation with ω-3PUFA attenuates the inflammatory response by modulating microglial polarization through SIRT1-mediated deacetylation of HMGB1/NF-κB pathway, leading to neuroprotective effects following experimental traumatic brain injury
